Pathway figure: PTEN Lipid Phosphatase Activity Enhances Dengue Virus Production through Akt/FoxO1/Maf1 Signaling
Paper: PTEN Lipid Phosphatase Activity Enhances Dengue Virus Production through Akt/FoxO1/Maf1 Signaling. Bin Liu, et al. Virol Sin. 2021 Jun;36(3):412-423. PMC8257821, F6
Candidate Homo sapiens genes, from OCR of the figure and alias matching: PTEN, FASN, MAF1

Caption: The schematic diagram of PTEN signaling pathway involved in lipogenesis. PTEN lipid phosphatase activity negatively regulates PI3K/Akt signaling. Akt inhibits FoxO1 and activates mTORC1. Maf1, activated by FoxO1 and inhibited by mTORC1, downregulates lipogenic enzymes including FASN and ACC. FoxO1 and mTORC1 can also regulate SREBP expression and induce the expression of lipogenic enzymes. The regulation of PTEN signaling pathway during DENV infection was showed in red lines.
